Candidate Homo sapiens genes, from OCR of the figure and alias matching: ACE2, NLRP3, ADAM17, TRAF3, ACE, IL18

Caption: Potential mode of action of SARS- CoV-2, illustrated as SARS-CoV-2 attached to its target ACE-2. After that, the S1 and S2 molecules are cleaved, and ADAM 17 sheds ACE-2. As a consequence, the body’s level of Angiotensin II rises, resulting in respiratory discomfort. During contact, the virus fuses with the membrane and penetrates the cell, where protein synthesis and replication occur. ORF8b, ORF3a, and E proteins, and also the pathway of NF-κB, all stimulate the inflammasome path, resulting in cytokine stimulation in different ways. A cytokine storm ensues, leading in respiratory discomfort. Here, ACE2, angiotensin converting enzyme 2; NF-κB, nuclear factor- kappa B; ROS, reactive oxygen species; P65, P105, and P50 are the subunit of NF-κB transcription complex; TRAF3, TNF receptor associated factor 3; ATR maintain to genome integrity by stabilizing replication forks and by regulating cell cycle progression and DNA []. Adapted with permission from ref. []. Copyright 2020 Elsevier B.V.
Paper: Natural Bioactive Molecules: An Alternative Approach to the Treatment and Control of COVID-19. Fahadul Islam, et al. Int J Mol Sci. 2021 Dec;22(23):12638. PMC8658031, F4
Pathway figure: Natural Bioactive Molecules: An Alternative Approach to the Treatment and Control of COVID-19
